Automatic matches of the figure's words to Homo sapiens gene names (unchecked): CASP10, CASP8, CASP3

Caption: Schematic illustration represents the potential signaling transduction mechanism by which cancer cell-derived exosomes prevent monocyte apoptosis. Malignant cell-derived exosomes transfer phosphorylated RTKs to monocytes through membrane fusion, and activate downstream MAPK (Ras-Raf-MEK-ERK) signaling pathway in monocytes. The activation of ERK prevents the cleavage of caspases and promotes monocyte survival.
Paper: Cancer Cell-derived Exosomes Induce Mitogen-activated Protein Kinase-dependent Monocyte Survival by Transport of Functional Receptor Tyrosine Kinases. Xiao Song, et al. J Biol Chem. 2016 Apr 15;291(16):8453-8464. PMC4861419, F6
Pathway figure: Schematic illustration represents the potential signaling transduction mechanism by which cancer cell-derived exosomes prevent monocyte apoptosis
